# Quercetin 3-O-beta-D-glucosyl-(1->2)-beta-D-glucoside
KEGG compound C12667
Also called: Baimaside; Quercetin 3-beta-D-sophoroside; Quercetin 3-O-sophoroside; QUOSP

Properties:
- Formula: C27H30O17
- Exact mass: 626.1483
- Mol weight: 626.52

Reactions:
- Isoquercitrin + UDP-glucose <=> Quercetin 3-O-beta-D-glucosyl-(1->2)-beta-D-glucoside + UDP (R06812, EC 2.4.1.239)
- Quercetin 3-O-beta-D-glucosyl-(1->2)-beta-D-glucoside + UDP-glucose <=> Quercetin 3-sophorotrioside + UDP (R06813, EC 2.4.1.240)

Pathways:
- Flavone and flavonol biosynthesis (map00944)
- Biosynthesis of secondary metabolites (map01110)

Classification:
- Lipids > PK  Polyketides > PK12 Flavonoids > PK1211 Flavones and Flavonols
- Phytochemical compounds > Flavonoids > Flavonoids > Flavonols
- Glycosides > O-glycosides > Flavonoid glycosides > Flavones and flavonols
- Dietary phytochemicals [br08012.html] > Flavonoids

Cross-references:
- CAS: 18609-17-1
- PubChem: 583057
- ChEBI: 32082
- LIPIDMAPS: LMPK12112094
- KNApSAcK: C00005409
- J-GLOBAL: J343.429J
